Neuromedin U receptors
Class: G protein-coupled receptor

Members:
- NMU1 receptor: NMUR1 (neuromedin U receptor 1)
- NMU2 receptor: NMUR2 (neuromedin U receptor 2)